EC 2.7.99.1: triphosphate-protein phosphotransferase (BRENDA)

Protein:
- Rattus norvegicus [Lam 1980, Tsutsui 1986]

Natural substrates and products:
- diphosphate + microsomal polypeptides -> phosphate + phosphorylated microsomal polypeptides; Rattus norvegicus [Lam 1980]
- triphosphate + [microsomal membrane protein] -> diphosphate + phosphorylated [microsomal membrane protein] (reversible phosphorylation in the second phase of membrane protein phosphorylation, competes with ATP-dependent phosphorylation reaction which occurs in the first phase); Rattus norvegicus [Tsutsui 1986]

Substrates and products:
- diphosphate + microsomal polypeptides -> phosphate + phosphorylated microsomal polypeptides (intrinsic membrane polypeptides of rat liver with molecular weights of 145000 Da and 130000 Da); Rattus norvegicus [Lam 1980]
- tetraphosphate + [microsomal membrane protein] -> triphosphate + phosphorylated [microsomal membrane protein] (reversible phosphorylation, substrates are 145 kD and 130 kD microsomal membrane proteins, higher activity compared to triphosphate as phosphate donor); Rattus norvegicus [Tsutsui 1986]
- triphosphate + [microsomal membrane protein] -> diphosphate + phosphorylated [microsomal membrane protein] (reversible phosphorylation, substrates are 145 kD and 130 kD microsomal membrane proteins); Rattus norvegicus [Tsutsui 1986]

Metals and ions:
- Mg2+ (micromolar levels required); Rattus norvegicus [Lam 1980]

Inhibitors (-):
- 5'-adenylimidodiphosphate (i.e. AMP-PNP, ATP analogue); Rattus norvegicus [Tsutsui 1986]
- adenosine 5'-(beta,gamma-Imino)triphosphate (i.e. AMP-PNP, ATP analogue); Rattus norvegicus [Tsutsui 1986]
- adenosine 5'-(beta,gamma-methylene)triphosphate (i.e. AMP-PCP or AMP-CPP, ATP analogue); Rattus norvegicus [Tsutsui 1986]
- adenosine 5'-methylene diphosphate (i.e. AMP-CP, ATP analogue); Rattus norvegicus [Tsutsui 1986]
- ADP; Rattus norvegicus [Tsutsui 1986]
- ATP; Rattus norvegicus [Tsutsui 1986]
- ATP (0.025 mM, weak); Rattus norvegicus [Lam 1980]
- Mg2+ (1 mM, strong); Rattus norvegicus [Lam 1980]
- NaF (5 mM, strong); Rattus norvegicus [Lam 1980]

Localisation:
- membrane; Rattus norvegicus [Tsutsui 1986]
- microsome; Rattus norvegicus [Tsutsui 1986]
- microsome (membrane-bound); Rattus norvegicus [Lam 1980]

Source tissue:
- liver; Rattus norvegicus [Lam 1980, Tsutsui 1986]

pH optimum:
- 6.5-7.5; Rattus norvegicus [Lam 1980]

Purification:
- from liver microsomal membranes by DEAE ion exchange chromatography and gel filtration; Rattus norvegicus [Tsutsui 1986]
- partial; Rattus norvegicus [Lam 1980]

References:
[Lam 1980] Lam, K.S.; Kasper, C.B. Pyrophosphate:protein phosphotransferase: a membrane-bound enzyme of endoplasmic reticulum (1980), Proc. Natl. Acad. Sci. USA, 77, 1927-1931.
[Tsutsui 1986] Tsutsui, K. Tripolyphosphate is an alternative phosphodonor of the selective protein phosphorylation of liver microsomal membrane (1986), J. Biol. Chem., 261, 2645-2653.